Caption: Development, validation, and regulatory pathway of a biosensor PoCT technology and their interconnection. Abbreviation: US FDA—United States Food and Drug Administration, EU CE—European Conformite Europeenne, AU TGA—Australia Therapeutic Goods Administration, JP PMDA—Japan Pharmaceuticals and Medical Devices Agency.
Paper: Metal-Oxide FET Biosensor for Point-of-Care Testing: Overview and Perspective. Mohamed Taha Amen, et al. Molecules. 2022 Nov;27(22):7952. PMC9698540, F8
Pathway figure: Metal-Oxide FET Biosensor for Point-of-Care Testing: Overview and Perspective
